3-cyanocoumarin
Homo sapiens, Comparative Toxicogenomics Database, MeSH C469959

Interactions in context:
- [benzaldehyde results in decreased activity of CYP2A6 protein] which results in decreased hydroxylation of 3-cyanocoumarin (PMID 32496054)
- [[benzaldehyde results in decreased activity of CYP2A6 protein] which results in decreased hydroxylation of 3-cyanocoumarin] which results in decreased chemical synthesis of 3-cyano-7-hydroxycoumarin (PMID 32496054)
- [cinnamaldehyde results in decreased activity of CYP2A6 protein] which results in decreased hydroxylation of 3-cyanocoumarin (PMID 32496054)
- [[cinnamaldehyde results in decreased activity of CYP2A6 protein] which results in decreased hydroxylation of 3-cyanocoumarin] which results in decreased chemical synthesis of 3-cyano-7-hydroxycoumarin (PMID 32496054)
- CYP2A6 protein results in increased hydroxylation of 3-cyanocoumarin (PMID 32496054)
- [CYP2A6 protein results in increased hydroxylation of 3-cyanocoumarin] which results in increased chemical synthesis of 3-cyano-7-hydroxycoumarin (PMID 32496054)
- [ethyl vanillin results in decreased activity of CYP2A6 protein] which results in decreased hydroxylation of 3-cyanocoumarin (PMID 32496054)
- [[ethyl vanillin results in decreased activity of CYP2A6 protein] which results in decreased hydroxylation of 3-cyanocoumarin] which results in decreased chemical synthesis of 3-cyano-7-hydroxycoumarin (PMID 32496054)
- [Flavoring Agents results in decreased activity of CYP2A6 protein] which results in decreased hydroxylation of 3-cyanocoumarin (PMID 32496054)
- [[Flavoring Agents results in decreased activity of CYP2A6 protein] which results in decreased hydroxylation of 3-cyanocoumarin] which results in decreased chemical synthesis of 3-cyano-7-hydroxycoumarin (PMID 32496054)
- [Tranylcypromine results in decreased activity of CYP2A6 protein] which results in decreased hydroxylation of 3-cyanocoumarin (PMID 32496054)
- [[Tranylcypromine results in decreased activity of CYP2A6 protein] which results in decreased hydroxylation of 3-cyanocoumarin] which results in decreased chemical synthesis of 3-cyano-7-hydroxycoumarin (PMID 32496054)
- [vanillin results in decreased activity of CYP2A6 protein] which results in decreased hydroxylation of 3-cyanocoumarin (PMID 32496054)
- [[vanillin results in decreased activity of CYP2A6 protein] which results in decreased hydroxylation of 3-cyanocoumarin] which results in decreased chemical synthesis of 3-cyano-7-hydroxycoumarin (PMID 32496054)
